Organism: Homo sapiens
Source: DisGeNet, disease

Members (36):
1. BRAF, BRD4, CCL2, CCND1, CSF2, CXCL10, CXCL8, ENPP2, EPO, EPOR, HIF1A, HPGD, HRAS, IFNA2, IL1B, IL6, KRAS, NCOA4, NRAS, PDGFA, PPARG, PRDM2, PRKAR1A, PTGES2, PTGS2, RAP1GAP, RET, RXRA, SLC5A5, TCF7L1, TERT, TNF, TP53, TPM3, TPR, TSHR

Category: Thyroid Neoplasm